UDP-2,3-diacetamido-2,3-dideoxy-α-D-mannuronate biosynthesis

Source: MetaCyc pathway diagram

Identifier: PWY-7090

Processes:
1. 2 NAD+ + H2O + UDP-N-acetyl-α-D-glucosamine => 3 H+ + UDP-N-acetyl-α-D-glucosaminouronate + 2 NADH
   catalysed by: WbpO; WbpA (needs or is activated by K+, ammonium)
2. NAD+ + UDP-N-acetyl-α-D-glucosaminouronate => UDP-2-acetamido-2-deoxy-α-D-ribo-hex-3-uluronate + NADH + H+
   catalysed by: WbpB
3. glu + UDP-2-acetamido-2-deoxy-α-D-ribo-hex-3-uluronate => UDP-2-acetamido-3-amino-2,3-dideoxy-α-D-glucuronate + 2-oxoglutarate
   catalysed by: WbpE
4. UDP-2-acetamido-3-amino-2,3-dideoxy-α-D-glucuronate + acetyl-CoA => coenzyme A + UDP-2,3-diacetamido-2,3-dideoxy-α-D-glucuronate + H+
   catalysed by: WbpD
5. UDP-2,3-diacetamido-2,3-dideoxy-α-D-glucuronate => UDP-2,3-diacetamido-2,3-dideoxy-α-D-mannuronate
   catalysed by: WbpI
